Compound: (R,S)-Nicotine
KEGG compound C16150
Also called: (+/-)-3-(1-Methyl-2-pyrrolidinyl)pyridine

Properties:
  Formula: C10H14N2
  Exact mass: 162.1157
  Mol weight: 162.23

Modules:
  Nicotine degradation, pyrrolidine pathway, nicotine => succinate semialdehyde (M00811)

Cross-references:
  CAS: 22083-74-5
  PubChem: 47205460
  NIKKAJI: J23.948H
